# EPB41
Type: protein
Organism: Homo sapiens
Identifier: P11171
Protein name: Protein 4.1

Targets:
- EPB41 is a component of 4.1 complex (complex). PMID 33187473
- EPB41 up-regulates the activity of DLG1 by relocalization. PMID 12807908
- EPB41 up-regulates the activity of NUMA1 by relocalization. PMID 23870127